N-acetyl-D-galactosamine degradation

Source: MetaCyc pathway diagram

Identifier: PWY-7077

Processes:
1. ATP + N-acetyl-D-galactosamine => N-acetyl-D-galactosamine 6-phosphate + H+ + ADP
   catalysed by: AgaK
2. N-acetyl-D-galactosamine 6-phosphate + H2O => acetate + D-galactosamine 6-phosphate
   catalysed by: N-acetylgalactosamine-6-phosphate deacetylase; AgaA
3. D-galactosamine 6-phosphate + H2O => ammonium + D-tagatofuranose 6-phosphate
   catalysed by: AgaS
4. ATP + D-tagatofuranose 6-phosphate => H+ + D-tagatofuranose 1,6-bisphosphate + ADP
   catalysed by: PfkB; LacC (needs or is activated by Rb+, Mg2+, K+, ammonium, Cs+) (inhibited by Li+, Na+); PfkA
5. D-tagatofuranose 1,6-bisphosphate => DHAP + D-glyceraldehyde 3-phosphate
   catalysed by: tagatose-1,6-bisphosphate aldolase 2 (GatY, GatZ); LacD (inhibited by sodium tetrahydridoborate); D-tagatose-1,6-bisphosphate aldolase (KbaZ, KbaY); tagatose-1,6-bisphosphate aldolase 1 (Kba, KbaZ)
